Organism: Homo sapiens
Source: GPCRdb, functional category of intercellular communication
Parent category: receptor

Members (1):
PTAFR

Category: class a rhodopsin lipid platelet activating factor